SCO2120 regulon
Streptomyces coelicolor A3(2), Abasy Atlas

Activated targets (8):
- SCO4924: strong evidence
- SCO6728: strong evidence
- SCO0607: strong evidence
- SCO1700: strong evidence
- SCO4225: strong evidence
- SCO7613: strong evidence
- SCO4011: strong evidence
- SCO7460: strong evidence

Targets with no stated sign (1):
- SCO2101: strong evidence
